One subsystem of RECON1, a genome-scale metabolic model of Homo sapiens: 25 reactions and 24 genes.

1. Arachidonate 12-lipoxygenase
   Arachidonic acid + O2 → 12-Hydroperoxyeicosa-5,8,10,14-tetraenoate  (cytosol)
   Genes: ALOX12

2. Arachidonate 12-lipoxygenase R, EC 1.13.11.-
   Arachidonic acid + O2 → 12R-Hydroperoxyeicosatetraenoate  (cytosol)
   Genes: ALOX12B

3. Arachidonate 15-lipoxygenase, EC 1.13.11.33
   Arachidonic acid + O2 → 15-Hydroperoxyeicosatetraenoic acid  (cytosol)
   Genes: ALOX15 or ALOX15B

4. Arachidonate 5-lipoxygenase, EC 1.13.11.34
   Arachidonic acid + O2 → 5-Hydroperoxy-6-trans-8,11,14-cis-eicosatetraenoate  (cytosol)
   Genes: ALOX5

5. Arachidonate 5-lipoxygenase, EC 1.13.11.34
   5-Hydroperoxy-6-trans-8,11,14-cis-eicosatetraenoate → H2O + Leukotriene A4 cytosol  (cytosol)
   Genes: ALOX5

6. Leukotriene A-4 hydrolase, EC 3.3.2.6
   H2O + Leukotriene A4 cytosol → Leukotriene B4(1-)  (cytosol)
   Genes: LTA4H

7. Carbonyl reductase [NADPH] 1, EC 1.1.1.197
   H+ + NADPH + (13E)-11alpha-Hydroxy-9,15-dioxoprost-13-enoate → NADP+ + Prostaglandin E1  (cytosol)
   Genes: CBR1

8. Carbonyl reductase [NADPH] 1, EC 1.1.1.189
   H+ + NADPH + Prostaglandin E2 → NADP+ + Prostaglandin F2alpha  (cytosol)
   Genes: CBR1

9. Leukotriene C4 carboxypeptidase
   H2O + Leukotriene C4 ER ⇌ Glycine + Leukotriene F4 cytosol  (cytosol)

10. Leukotriene D4 dipeptidase, EC 3.4.14.6
   H2O + Leukotriene D4 ER ⇌ Glycine + Leukotriene E4 cytosol  (cytosol)

11. Gamma-glutamyltransferase, EC 2.3.2.-
   L-Glutamate + Leukotriene E4 cytosol ⇌ H2O + Leukotriene F4 cytosol  (cytosol)

12. Leukotriene C4 synthase, EC 4.4.1.20
   Reduced glutathione + Leukotriene A4 cytosol → Leukotriene C4 ER  (endoplasmic reticulum)
   Genes: MGST3 or LTC4S or LTC4S or MGST2

13. Gamma-glutamyltransferase 5, EC 3.4.19.14
   H2O + Leukotriene C4 ER ⇌ L-Glutamate + Leukotriene D4 ER  (endoplasmic reticulum)
   Genes: GGT5

14. Prostaglandin G/H synthase
   Arachidonic acid + H+ + NADPH + 2 O2 → H2O + NADP+ + Prostaglandin H2  (cytosol)
   Genes: PTGS1 or PTGS2

15. Prostaglandin-H2 D-isomerase [Precursor], EC 5.3.99.2
   Prostaglandin H2 ⇌ Prostaglandin D2  (cytosol)
   Genes: PTGDS or HPGDS

16. Prostaglandin G/H synthase
   Arachidonic acid + H+ + NADPH + 2 O2 → H2O + NADP+ + Prostaglandin H2  (endoplasmic reticulum)
   Genes: PTGS1 or PTGS2

17. Prostaglandin-H2 D-isomerase [Precursor], EC 5.3.99.2
   Prostaglandin H2 ⇌ Prostaglandin D2  (endoplasmic reticulum)
   Genes: PTGDS or HPGDS

18. Prostaglandin E synthase, EC 5.3.99.3
   Prostaglandin H2 ⇌ Prostaglandin E2  (endoplasmic reticulum)
   Genes: PTGES or PTGES or PTGES2 or PTGES2 or PTGES2 or PTGES2

19. Prostaglandin I2 synthase, EC 5.3.99.4
   Prostaglandin H2 ⇌ Prostaglandin I2  (endoplasmic reticulum)
   Genes: PTGIS

20. Thromboxane-A synthase, EC 5.3.99.5
   Prostaglandin H2 → Thromboxane A2  (endoplasmic reticulum)
   Genes: TBXAS1

21. Cytochrome P450 4B1
   Arachidonic acid + H+ + NADPH + O2 → 12 hydroxy arachidonic acid + H2O + NADP+  (endoplasmic reticulum)
   Genes: CYP2F1

22. Cytochrome p450 4F12/4F2
   Arachidonic acid + H+ + NADPH + O2 → H2O + NADP+ + W-hydroxyl arachidonic acid  (endoplasmic reticulum)
   Genes: CYP4F12

23. Cytochrome p450 4F12/4F2
   H+ + Leukotriene B4(1-) + NADPH + O2 → H2O + W-hydroxyl leukotriene B4 + NADP+  (endoplasmic reticulum)
   Genes: CYP4F2 or CYP4F3 or CYP4F12

24. Cytochrome p450 leukotriene B4
   W-hydroxyl leukotriene B4 + NADPH + 1.5 O2 → 2 H2O + W-carboxy leukotriene B4 + NADP+  (endoplasmic reticulum)

25. Cytochrome p450 4F8
   Arachidonic acid + H+ + NADPH + O2 → 18 hydroxy arachidonic acid + H2O + NADP+  (endoplasmic reticulum)
   Genes: CYP4F8

Subsystem: Eicosanoid Metabolism